Reaction: 2-methylbut-2-enoyl-coenzyme A (MNXM1364001) + H2O (WATER) = (2S,3S)-3-hydroxy-2-methylbutanoyl-CoA (MNXM1364015) + 4 H(+) (MNXM1)
Mass and charge balanced.
Compounds:
- 2-methylbut-2-enoyl-coenzyme A (MNXM1364001; chebi:11614), C26H42N7O17P3S, charge 0, SMILES CC=C(C)C(=O)SCCNC(=O)CCNC(=O)[C@H](O)C(C)(C)COP(=O)(O)OP(=O)(O)OC[C@H]1O[C@@H](N2C=NC3=C2N=CN=C3N)[C@H](O)[C@@H]1OP(=O)(O)O
- H2O (WATER; mnx:WATER), H2O, charge 0, SMILES [H]O[H]
- (2S,3S)-3-hydroxy-2-methylbutanoyl-CoA (MNXM1364015; chebi:57312), C26H40N7O18P3S, charge -4, SMILES C[C@H](O)[C@H](C)C(=O)SCCNC(=O)CCNC(=O)[C@H](O)C(C)(C)COP(=O)([O-])OP(=O)([O-])OC[C@H]1O[C@@H](N2C=NC3=C2N=CN=C3N)[C@H](O)[C@@H]1OP(=O)([O-])[O-]
- H(+) (MNXM1; mnx:PROTON), H, charge 1, SMILES [H+]

The same reaction in each source database:
- SABIO-RK: (2S,3S)-3-Hydroxy-2-methylbutanoyl-CoA = H2O + 2-Methylbut-2-enoyl-CoA

Names: enoyl-CoA hydratase
EC numbers: 4.2.1.17 (enoyl-CoA hydratase)
Source identifiers: SABIO-RK 3920
MetaNetX MNXR198621
